N,N-Dimethyl-4-nitrosoaniline (cpd20928) in ModelSEED biochemistry

formula C8H10N2O, charge 0, mass 150.0; SMILES CN(C)c1ccc(N=O)cc1; InChIKey CMEWLCATCRTSGF-UHFFFAOYSA-N

Synonyms: 4-(Dimethylamino)nitrosobenzene; 4-Nitroso-N,N-dimethylaniline; 4-Nitrosodimethylaniline; 4-nitroso-N,N-dimethylaniline; p-nitroso-N,N-dimethylaniline; Accelerine; Dimethyl(p-nitrosophenyl)amine; Dimethyl-p-nitrosoaniline

KEGG C19680; MetaCyc CPD-12424; ChEBI 59990

Consumed in:
- Ethanol + N,N-Dimethyl-4-nitrosoaniline <=> Acetaldehyde + 4-(Hydroxylamino)-N,N-dimethylaniline (rxn16396, EC 1.1.99.36)
- Methanol + N,N-Dimethyl-4-nitrosoaniline <=> Formaldehyde + 4-(Hydroxylamino)-N,N-dimethylaniline (rxn16397, EC 1.1.99.37)
- 1-Alcohol + N,N-Dimethyl-4-nitrosoaniline <=> 4-(Hydroxylamino)-N,N-dimethylaniline + an_aldehyde (rxn52548)